grk3 (ZFIN:ZDB-GENE-030616-382)
GO-CAM causal activity model. Organism: Danio rerio.

Annotated activities:
- grk3 acts causally upstream of or within regulation of heart contraction [mutant phenotype: PMID 25104355]
- grk3 acts causally upstream of or within muscle cell development [genetic interaction: PMID 21659505]
- grk3 acts causally upstream of or within heart rudiment formation [genetic interaction: PMID 25555130]
- grk3 acts causally upstream of or within smoothened signaling pathway [genetic interaction: PMID 18815277]
- grk3 acts causally upstream of or within chordate embryonic development [mutant phenotype: PMID 19502428]
- grk3 acts causally upstream of or within heart development [mutant phenotype: PMID 25104355]
- grk3 has protein kinase activity [genetic interaction: PMID 18815277]